Carbamazepine epoxide (cpd04667) in ModelSEED biochemistry

formula C15H12N2O2, charge 0, mass 252.0; SMILES NC(=O)N1c2ccccc2C2OC2c2ccccc21; InChIKey ZRWWEEVEIOGMMT-UHFFFAOYSA-N

Synonyms: Carbamazepine-10,11-epoxide

KEGG C07496

Formed in:
- NADPH + O2 + H+ + Carbamazepine => H2O + NADP + Carbamazepine epoxide (rxn11840, EC 1.14.14.1)
- Dihydroxycarbazepine => H2O + Carbamazepine epoxide (rxn11842, EC 3.3.2.-)